TMEM235 (Homo sapiens): relations recorded in Comparative Toxicogenomics Database

TMEM235 is affected by benzo[a]pyrene [PMID 27901495]; cadmium atom [PMID 35301059]; triclosan [PMID 30510588]; valproic acid [PMID 29154799].